Variant: PRNP oligomeric conformation
KEGG variant 5621v2, Homo sapiens
Type: 
Gene: PRNP  major prion protein preproprotein Prp precursor isoform precursor

Variations
* oligomer

Networks
* Prion disease (nt06465)
* Pathways of neurodegeneration (nt06466)

Diseases
* Prion disease (H00061)

References
* Simoneau S et al. In vitro and in vivo neurotoxicity of prion protein oligomers. PLoS Pathog 3:e125 (2007) doi:10.1371/journal.ppat.0030125
* Chiesa R et al. Aggregated, wild-type prion protein causes neurological dysfunction and synaptic abnormalities. J Neurosci 28:13258-67 (2008) doi:10.1523/JNEUROSCI.3109-08.2008
* Zamponi E et al. Prion protein inhibits fast axonal transport through a mechanism involving casein kinase 2. PLoS One 12:e0188340 (2017) doi:10.1371/journal.pone.0188340
